Relations of Homo sapiens CHCHD2 in Comparative Toxicogenomics Database, through Pathway Commons
Gene-to-gene relations here were derived automatically, often by joining two papers through a shared chemical. They need not mean that one gene acts on the other.

CHCHD2 has its state changed by AQP7 [PMID 11972053, 32406909]; AQP9 [PMID 11972053, 19341753, 32406909]; AS3MT [PMID 28537708, 32406909]; CTSL [PMID 23968587, 32406909]; GSTO1 [PMID 16930657, 32406909]; PNP [PMID 12928150, 19248796, 32406909]; SLCO1B1 [PMID 16479312, 32406909].
CHCHD2 is affected by Arsenic [PMID 25304211]; Cuprizon [PMID 34122009]; N(alpha)-methyl-L-tryptophan [PMID 31054353]; aflatoxin B1 [PMID 27153756]; all-trans-retinoic acid [PMID 23724009]; aristolochic acid A [PMID 33212167]; arsenite(3-) [PMID 32406909]; atrazine [PMID 22378314, 22982499, 25929836]; beauvericin [PMID 29203277]; bisphenol A [PMID 33670352]; cisplatin [PMID 27594783]; clozapine [PMID 34122009]; cyclosporin A [PMID 20106945, 25562108]; disodium selenite [PMID 18175754]; doxorubicin [PMID 29803840]; hydralazine [PMID 17183730]; ivermectin [PMID 32959892]; perfluorooctanoic acid [PMID 26879310]; pesticide [PMID 27406225]; sodium arsenite [PMID 29361514, 34032870]; trichostatin A [PMID 24935251]; valproic acid [PMID 17183730].
CHCHD2 is in a complex with G3BP1.